Slc25a31 (MGI:MGI:1920583)
GO-CAM causal activity model. Organism: Mus musculus.

Other statements:
- Slc25a31 (located in mitochondrial inner membrane) [PMID 12865426]
- Slc25a31 (located in mitochondrion) [PMID 18614015]